Pathway figure: Bis-N-Heterocyclic Carbene Palladium(IV) Tetrachloride Complexes: Synthesis, Reactivity and Mechanisms of Direct Chlorinations and Oxidations of Organic Substrates
Paper: Bis-N-Heterocyclic Carbene Palladium(IV) Tetrachloride Complexes: Synthesis, Reactivity and Mechanisms of Direct Chlorinations and Oxidations of Organic Substrates. A. Scott McCall, et al. J Am Chem Soc. ;133(6):1832-1848. PMC4116810, SF6

Caption: Expanding our scope from isolated alkenes to aromatic π-systems we discovered that LPdIVCl4 complex 7·Cl− produced aromatic and benzylic chlorination products and we found evidence for the interaction of LPdIVCl3+ intermediate B with aromatic substrates reminiscent of Pathway 3b for the chlorination of alkenes (). Chlorinations of aromatic substrates by 7·Cl− both on the ring as well in benzylic positions (if available) were possible with electron rich substrates (, entries 7,8,10,11) while xylene (entry 9) was inert even at 60 °C. This is consistent with an electrophilic delivery of Cl+ by B. In line with this is the observed regioselectivity in the chlorination of 4-methylanisole in its 2- and 4-position (entry 11) consistent with the reported reactivity of this substrate in electrophilic chlorinations., Equally, we propose that benzylic chlorinations in entries 6, 7, and 8 are a consequence of initial Cl+-delivery to the aromatic ring by B similar to the benzylic chlorination mechanism proposed Baciocchi and Illuminati for highly methylated arenes. For example, in the reaction of 7·Cl− with durene the initially formed intermediate B would electrophilically deliver Cl− to the α- and the β-position of the π-system to form F and G (). While F then produces the ring chlorination product, G undergoes a Baciocchi-Illuminati sequence including deprotonation and 1,5-Cl-shift from H to form the benzylic chlorination product. The observed biases for aromatic over benzylic chlorination products in entry 7 (aromatic/benzylic = 3.5:1) and entry 8 (aromatic/benzylic = 12:1) compare reasonably well with those found in previously reported electrophilic chlorinations of durene (aromatic/benzylic = 5.9:1) and mesitylene with quantitative aromatic substitution.
